# PHD finger protein 14
KEGG ortholog K27397
Symbol: PHF14

[Functional classification]
- KEGG Orthology (KO) > Brite Hierarchies > Protein families: genetic information processing > Chromosome and associated proteins
- Chromosome and associated proteins > Eukaryotic type > Histone modification proteins > Other histone modification proteins

[Genes in model organisms]
- Homo sapiens (human): PHF14
- Mus musculus (house mouse): Phf14
- Drosophila melanogaster (fruit fly): CG15439
- Caenorhabditis elegans (nematode): phf-14
- Rattus norvegicus (rat): Phf14
- Danio rerio (zebrafish): phf14

[Cross-references]
- GO: 0042393 0140566

[References]
- Huang Q et al. Depletion of PHF14, a novel histone-binding protein gene, causes neonatal lethality in mice due to respiratory failure. Acta Biochim Biophys Sin (Shanghai) 45:622-33 (2013) doi:10.1093/abbs/gmt055
